oxyfluorofen
Mus musculus, Comparative Toxicogenomics Database, MeSH C016027

Oxyfluorofen results in increased expression of mRNA:
- Abcd3, Acot1, Acox1, Cyp2b10, Cyp4a10 (PMID 22539621)

Oxyfluorofen results in increased activity of protein:
- Acox1 (PMID 22539621)

Oxyfluorofen results in decreased activity of protein:
- Ppox (PMID 9431441)

Interactions in context:
- oxyfluorofen binds to and results in increased activity of NR1I2 protein (PMID 21115097)
